Organism: Pseudomonas aeruginosa PAO1
Location: Cytoplasmic

Protein: probable acylphosphatase probable acylphosphate phosphohydrolase (PA0954)